MNXR116966: 7-epicholate dehydrogenase

Reaction: ursocholate + NADP(+) = 3alpha,12alpha-dihydroxy-7-oxo-5beta-cholanate + H(+) + NADPH
Mass and charge balanced.
Compounds:
- ursocholate (MNXM10417; chebi:137880), C24H39O5, charge -1, SMILES C[C@H](CCC(=O)[O-])[C@H]1CC[C@H]2[C@@H]3[C@@H](O)C[C@@H]4C[C@H](O)CC[C@]4(C)[C@H]3C[C@H](O)[C@]12C
- NADP(+) (MNXM5; chebi:58349), C21H25N7O17P3, charge -3, SMILES NC(=O)C1=CC=C[N+]([C@@H]2O[C@H](COP(=O)([O-])OP(=O)([O-])OC[C@H]3O[C@@H](N4C=NC5=C4N=CN=C5N)[C@H](OP(=O)([O-])[O-])[C@@H]3O)[C@@H](O)[C@H]2O)=C1
- 3alpha,12alpha-dihydroxy-7-oxo-5beta-cholanate (MNXM1092863; chebi:11893), C24H37O5, charge -1, SMILES C[C@H](CCC(=O)[O-])[C@H]1CC[C@H]2[C@@H]3C(=O)C[C@@H]4C[C@H](O)CC[C@]4(C)[C@H]3C[C@H](O)[C@]12C
- H(+) (MNXM1; mnx:PROTON), H, charge 1, SMILES [H+]
- NADPH (MNXM738702; chebi:57783), C21H26N7O17P3, charge -4, SMILES NC(=O)C1=CN([C@@H]2O[C@H](COP(=O)([O-])OP(=O)([O-])OC[C@H]3O[C@@H](N4C=NC5=C4N=CN=C5N)[C@H](OP(=O)([O-])[O-])[C@@H]3O)[C@@H](O)[C@H]2O)C=CC1
EC numbers: 1.1.1.201 (7beta-hydroxysteroid dehydrogenase (NADP(+)))

The same reaction in each source database:
- MetaCyc RXN-11470 (7-epicholate dehydrogenase): ursocholate + NADP+ <=> 3alpha,12alpha-dihydroxy-7-oxo-5beta-cholan-24-oate + NADPH + H+
- Rhea 53856: ursocholate + NADP(+) = 3alpha,12alpha-dihydroxy-7-oxo-5beta-cholanate + NADPH + H(+)
- ModelSEED rxn21853 (7beta-hydroxysteroid dehydrogenase; 7-epicholate dehydrogenase; RXN-11470.c): NADPH + H+ + 3alpha,12alpha-Dihydroxy-7-oxo-5beta-cholanate = NADP + Ursocholate
